Succinates
Homo sapiens, Comparative Toxicogenomics Database, MeSH D013386

Interactions in context:
- Succinates promotes the reaction [SLC22A7 protein results in increased uptake of estrone sulfate] (PMID 15901346)
